Rifampin
Oryctolagus cuniculus, Comparative Toxicogenomics Database, MeSH D012293

Rifampin results in increased activity of protein:
- CYP3A6 (PMID 1974199)

Interactions in context:
- [CYP3A4 co-treated with Rifampin] affects the activity of 2-amino-3,4-dimethylimidazo(4,5-f)quinoline (PMID 8844805)
- [Rifampin results in increased activity of CYP3A6 protein] which results in increased hydroxylation of Tolbutamide (PMID 1974199)
- Rifampin binds to and results in increased activity of NR1I2 protein (PMID 21742782)

Effects on cell and tissue processes:
- Rifampin results in decreased apoptotic process, in Brain, Neurons (PMID 19487938)
